KCTD9: innate immunity interactions
Curated in InnateDB. Organism: Homo sapiens.

- AQP1 interacts with KCTD9 (physical association). two hybrid, PMID 25416956
- KCTD9 interacts with ELAVL1 (physical association; KCTD9 rna). anti bait coimmunoprecipitation, epithelial cell, cervical cancer cell line, PMID 19322201